Pathway figure: Schematic illustrating mechanisms of SR-A intracellular signaling
Paper: Scavenger Receptor-A (CD204): A Two-Edged Sword in Health and Disease. Jim L. Kelley, et al. Crit Rev Immunol. ;34(3):241-261. PMC4191651, F3
Text mining of the figure suggests these Homo sapiens genes: MYD88, MVP, TLR3, TLR9, IRF3

Caption: Schematic illustrating mechanisms of SR-A intracellular signaling. SR-A does not contain an intracellular activating signal sequence; therefore, SR-A interacts with other signaling and transport proteins to promote activation of cell signaling pathways. SR-A interacts with TLR4 to signal through activation of NFκB, which enters the nucleus, binds DNA, and results in the synthesis of inflammatory cytokines and a pro-death state. SR-A binds to human cytomegalovirus (HCMV) and is then transported to endosomes. There it associates with TLR3, which signals to interferon regulating factor 3 (IRF3), resulting in translocation of IRF3 to the nucleus. There, it binds to DNA and mediates interferon beta (IFNβ) synthesis, resulting in a pro-survival state. SR-A also associates with TLR9 and activates the NFκB pathway, similar to the SR-A-TLR4 association, leading to a pro-death state. After binding to the SR-A ligand fucoidan, the SR-A–fucoidan complex associates with major vault protein (MVP), which is internalized into the cell. There, it signals via the p38 and c-Jun N-terminal kinase (JNK) pathways, leading to a pro-death state. In the presence of sepsis and endoplasmic reticulum (ER) stress, the intracellular signaling shifts the balance from pro-survival to pro-death.
